Mir1957a (MGI:MGI:3837121)
Organism: Mus musculus
Type: Gene Ontology causal activity model

Annotated activities:
- Mir1957a acts causally upstream of or within cellular response to mechanical stimulus [PMID 25959411]